Reduced 2,6-Dichlorophenolindophenol (cpd12757) in ModelSEED biochemistry

formula C12H9Cl2NO2, charge 0, mass 0.0; SMILES Oc1ccc(Nc2cc(Cl)c(O)c(Cl)c2)cc1; InChIKey IFTGQCOAUCEONK-UHFFFAOYSA-N

Synonyms: 2,6-Dichloro-4-[(4-hydroxyphenyl)amino]-phenol; 2,6-dichloro-4-[(4-hydroxyphenyl)amino]phenol; DCPIP; reduced DCIP; reduced DCPIP; reduced dichloroindophenol

KEGG C05720; MetaCyc CPD-13079

Formed in:
- 2,6-dichloroindophenol + (-)-trans-Carveol => Carvol + Reduced 2,6-Dichlorophenolindophenol (rxn25543)
- 2,6-dichloroindophenol + (4S,6S)-cis-Carveol => Reduced 2,6-Dichlorophenolindophenol + (+)-(S)-Carvone (rxn25544)
- 2,6-dichloroindophenol + (4R,6R)-cis-Carveol => Carvol + Reduced 2,6-Dichlorophenolindophenol (rxn25546)
- 2,6-dichloroindophenol + Limonene-1,2-diol => (1S,4R)-1-Hydroxy-2-oxolimonene + Reduced 2,6-Dichlorophenolindophenol (rxn25552)
- 2,6-dichloroindophenol + (1R,2R,4S)-Limonene-1,2-diol => Reduced 2,6-Dichlorophenolindophenol + (1R,4S)-1-Hydroxy-2-oxolimonene (rxn25553)
- 2,6-dichloroindophenol + (+)-trans-Carveol => Reduced 2,6-Dichlorophenolindophenol + (+)-(S)-Carvone (rxn25946)